DLL3
Organism: Homo sapiens
Identifier: Q9NYJ7
Protein name: Delta-like protein 3

Regulation collected from pathway and interaction resources:
- LFNG (Beta-1,3-N-acetylglucosaminyltransferase lunatic fringe) activates DLL3 [SIGNOR; PMID 10934472]
- MIB1 (E3 ubiquitin-protein ligase MIB1) activates DLL3 [KEGG-MEDICUS, SIGNOR; PMID 16140393]
- Signalling regulators without a cited paper, each activates DLL3: MIB2, NEURL1, NEURL1B [KEGG-MEDICUS]
- ASCL1 (Achaete-scute homolog 1) induces transcription of DLL3 [ExTRI, Pavlidis2021; PMID 19191219, 19389376]
- NEUROG2 (Neurogenin-2) induces transcription of DLL3 [ExTRI, Pavlidis2021; PMID 19389376]
- Transcription factors without a cited paper, each induces transcription of DLL3: ESR1 [KEGG, KEGG-MEDICUS]; ESR2 [KEGG-MEDICUS]

Intercellular roles and location: adhesion, cell adhesion, cell surface, cell surface ligand, intracellular, ligand, plasma membrane, plasma membrane transmembrane, transmembrane, transmembrane predicted
SIGNOR pathways: NOTCH Signaling
NetPath pathways: Notch
SignaLink pathways: Notch